Organism: Bos taurus
Type: enzyme
General function: Involved in calcium ion binding

Associated metabolites
Calcium

Protein: Casein-like phosphoprotein (gene CLPH, UniProt Q2TBJ9, BMDBP02800)